PI3K/Akt signalling pathway
Signalling pathways in endometrial cancer. Anna Markowska, et al. Contemp Oncol (Pozn). 2014;18(3):143-148. PMC4268999, Fig. 2

Automatic matches of the figure's words to Homo sapiens gene names (unchecked): CDK9, CDK8, CDK17, CDK20, CDK16, CDK13, NFKB1, CDKL4, CDK1, CDK11B, NOS3, CDKL2, CDK12, CDK14, CDK15, CDK18, CHUK, MDM2, MTOR, PIK3CB, PIK3CD, PIK3CG, PIK3R3, CDKL3, TSC2, VEGFD, PGF, VEGFA, CDK4, CDKL5, CDK11A, CDK7, EIF4EBP1, CDKL1, PRKAG2, PRKAG3, PRKAA1, PRKAA2, PRKAB1, SLC2A1, VEGFB, GSK3B, CASP14, CASP1, CASP2, CASP3, CASP4, CASP5, CASP6, CASP7, SART3, TP53, PDK1, CDK19, CDK2, CDK5, CDK6, PIK3CA, PTEN, AKT3, AKT1, AKT2, PRKAG1, SLC2A4, CASP8, PRKAB2, CDK10, CASP10, VEGFC, CASP12, CASP9, PIK3R4, PIK3R5, GSK3A, CDK3, BCL2, PIK3R6, BAD
